One subsystem of Recon 2, a genome-scale metabolic model of Homo sapiens, version 2.04: 126 reactions and 24 genes.

1. fatty acyl-CoA desaturase (n-C18:2CoA -> n-C18:3CoA), EC 1.14.19.1
   O2 + proton + Nicotinamide adenine dinucleotide - reduced + alpha-Linolenoyl-CoA => 2 Water + Nicotinamide adenine dinucleotide + stearidonyl coenzyme A  (cytosol)
   Genes: FADS2
   Note: for homo sapiens, noted to actually be NADH-cyt b5, using NADH at present NJ

2. fatty-acyl-CoA elongation (n-C20:4CoA), EC 2.3.1.86
   O2 + 5 proton + 4 Nicotinamide adenine dinucleotide phosphate - reduced + Malonyl-CoA + stearidonyl coenzyme A => 3 Water + 4 Nicotinamide adenine dinucleotide phosphate + carbon dioxide + Coenzyme A + eicosatetranoyl coenzyme A  (cytosol)
   Genes: (ELOVL4) or (ELOVL6) or (ELOVL5) or (ELOVL2)
   Evidence: PMID 11138005, 15189125
   Note: fatty acid elongation step NJ

3. fatty acyl-CoA desaturase (n-C20:4CoA -> n-C20:5CoA), EC 1.14.19.1
   O2 + proton + Nicotinamide adenine dinucleotide - reduced + eicosatetranoyl coenzyme A => 2 Water + Nicotinamide adenine dinucleotide + timnodonyl coenzyme A  (cytosol)
   Genes: FADS1
   Note: for homo sapiens, noted to actually be NADH-cyt b5, using NADH at present NJ

4. fatty-acyl-CoA elongation (n-C20:5CoA), EC 2.3.1.86
   O2 + 5 proton + 4 Nicotinamide adenine dinucleotide phosphate - reduced + Malonyl-CoA + timnodonyl coenzyme A => 3 Water + 4 Nicotinamide adenine dinucleotide phosphate + carbon dioxide + Coenzyme A + clupanodonyl CoA  (cytosol)
   Genes: (ELOVL4) or (ELOVL6) or (ELOVL5) or (ELOVL2)
   Evidence: PMID 11138005, 15189125
   Note: fatty acid elongation step NJ

5. fatty acyl-CoA desaturase (n-C18:2CoA -> n-C18:3CoA), EC 1.14.99.25
   O2 + proton + Nicotinamide adenine dinucleotide - reduced + linoleic coenzyme A => 2 Water + Nicotinamide adenine dinucleotide + gamma-linolenoyl-CoA(4-)  (cytosol)
   Genes: (FADS2) or (FADS1)
   Note: for homo sapiens, noted to actually be NADH-cyt b5, using NADH at present NJ

6. fatty-acyl-CoA elongation (n-C18:3CoA), EC 2.3.1.86
   O2 + 5 proton + 4 Nicotinamide adenine dinucleotide phosphate - reduced + Malonyl-CoA + gamma-linolenoyl-CoA(4-) => 3 Water + 4 Nicotinamide adenine dinucleotide phosphate + carbon dioxide + Coenzyme A + dihomo-gamma-linolenyl coenzyme A  (cytosol)
   Genes: (ELOVL4) or (ELOVL6) or (ELOVL5) or (ELOVL2)
   Evidence: PMID 11138005, 15189125
   Note: fatty acid elongation step NJ

7. fatty acyl-CoA desaturase (n-C20:3CoA -> n-C20:4CoA), EC 1.14.19.1
   O2 + proton + Nicotinamide adenine dinucleotide - reduced + dihomo-gamma-linolenyl coenzyme A => 2 Water + Nicotinamide adenine dinucleotide + arachidonoyl-CoA(4-)  (cytosol)
   Genes: FADS1
   Note: for homo sapiens, noted to actually be NADH-cyt b5, using NADH at present NJ

8. fatty-acyl-CoA elongation (n-C20:4CoA), EC 2.3.1.86
   O2 + 5 proton + 4 Nicotinamide adenine dinucleotide phosphate - reduced + Malonyl-CoA + arachidonoyl-CoA(4-) => 3 Water + 4 Nicotinamide adenine dinucleotide phosphate + carbon dioxide + Coenzyme A + adrenyl coenzyme A  (cytosol)
   Genes: (ELOVL4) or (ELOVL6) or (ELOVL5) or (ELOVL2)
   Evidence: PMID 11138005, 15189125
   Note: fatty acid elongation step NJ

9. fatty acyl-CoA desaturase (n-C22:4CoA -> n-C22:5CoA), EC 1.14.19.1
   proton + Nicotinamide adenine dinucleotide - reduced + O2 + adrenyl coenzyme A => Nicotinamide adenine dinucleotide + 2 Water + docosa-4,7,10,13,16-pentaenoyl coenzyme A  (peroxisome)

10. fatty acyl-CoA desaturase (n-C22:5CoA -> n-C22:6CoA), EC 1.14.19.1
   proton + Nicotinamide adenine dinucleotide - reduced + O2 + clupanodonyl CoA => Nicotinamide adenine dinucleotide + 2 Water + cervonyl coenzyme A  (peroxisome)

11. fatty acyl-CoA desaturase (n-C24:5CoA -> n-C24:6CoA), EC 1.14.99.25
   O2 + proton + Nicotinamide adenine dinucleotide - reduced + tetracosapentaenoyl coenzyme A, n-3 => 2 Water + Nicotinamide adenine dinucleotide + tetracosahexaenoyl coenzyme A  (cytosol)
   Genes: FADS2
   Note: for homo sapiens, noted to actually be NADH-cyt b5, using NADH at present NJ

12. fatty acyl-CoA synthase (n-C8:0CoA), lumped reaction, EC 2.3.1.86
   9 proton + 6 Nicotinamide adenine dinucleotide phosphate - reduced + Acetyl-CoA + 3 Malonyl-CoA => 3 Water + 6 Nicotinamide adenine dinucleotide phosphate + 3 carbon dioxide + 3 Coenzyme A + Octanoyl-CoA (n-C8:0CoA)  (cytosol)
   Genes: FASN
   Evidence: PMID 11756679, 15507492, 2669958

13. fatty acyl-CoA synthase (n-C10:0CoA), EC 2.3.1.86
   3 proton + 2 Nicotinamide adenine dinucleotide phosphate - reduced + Malonyl-CoA + Octanoyl-CoA (n-C8:0CoA) => Water + 2 Nicotinamide adenine dinucleotide phosphate + carbon dioxide + Coenzyme A + Decanoyl-CoA (n-C10:0CoA)  (cytosol)
   Genes: (FASN) or (FASN and ELOVL6) and (ELOVL5) and (ELOVL2)
   Evidence: PMID 11756679, 15507492, 2669958

14. fatty-acyl-CoA synthase (n-C12:0CoA), EC 2.3.1.86
   3 proton + 2 Nicotinamide adenine dinucleotide phosphate - reduced + Malonyl-CoA + Decanoyl-CoA (n-C10:0CoA) => Water + 2 Nicotinamide adenine dinucleotide phosphate + carbon dioxide + Coenzyme A + Dodecanoyl-CoA (n-C12:0CoA)  (cytosol)
   Genes: (FASN) or (FASN and ELOVL6) and (ELOVL5) and (ELOVL2)
   Evidence: PMID 11756679, 15507492

15. fatty-acyl-CoA synthase (n-C14:0CoA), EC 2.3.1.86
   3 proton + 2 Nicotinamide adenine dinucleotide phosphate - reduced + Malonyl-CoA + Dodecanoyl-CoA (n-C12:0CoA) => Water + 2 Nicotinamide adenine dinucleotide phosphate + carbon dioxide + Coenzyme A + Tetradecanoyl-CoA (n-C14:0CoA)  (cytosol)
   Genes: (FASN) or (FASN and ELOVL6) and (ELOVL5) and (ELOVL2)
   Evidence: PMID 11756679, 15507492, 2669958

16. fatty-acyl-CoA synthase (n-C16:0CoA), EC 2.3.1.86
   3 proton + 2 Nicotinamide adenine dinucleotide phosphate - reduced + Malonyl-CoA + Tetradecanoyl-CoA (n-C14:0CoA) => Water + 2 Nicotinamide adenine dinucleotide phosphate + carbon dioxide + Coenzyme A + Palmitoyl-CoA (n-C16:0CoA)  (cytosol)
   Genes: (FASN) or (FASN and ELOVL6) and (ELOVL5) and (ELOVL2)
   Evidence: PMID 11756679, 15507492, 2669958

17. palmitoyl-CoA desaturase (n-C16:0CoA -> n-C16:1CoA), EC 1.14.19.1
   O2 + proton + Nicotinamide adenine dinucleotide - reduced + Palmitoyl-CoA (n-C16:0CoA) => 2 Water + Nicotinamide adenine dinucleotide + Hexadecenoyl-CoA (n-C16:1CoA)  (cytosol)
   Genes: SCD
   Evidence: PMID 14967823
   Note: for homo sapiens, noted to actually be NADH-cyt b5, using NADH at present NJ

18. fatty-acyl-CoA synthase (n-C18:0CoA), EC 2.3.1.86
   3 proton + 2 Nicotinamide adenine dinucleotide phosphate - reduced + Malonyl-CoA + Palmitoyl-CoA (n-C16:0CoA) => Water + 2 Nicotinamide adenine dinucleotide phosphate + carbon dioxide + Coenzyme A + Stearoyl-CoA (n-C18:0CoA)  (cytosol)
   Genes: (FASN) or (FASN and ELOVL6) and (ELOVL5) and (ELOVL2)
   Evidence: PMID 11756679, 15507492, 2669958

19. stearoyl-CoA desaturase (n-C18:0CoA -> n-C18:1CoA), EC 1.14.19.1
   O2 + proton + Nicotinamide adenine dinucleotide - reduced + Stearoyl-CoA (n-C18:0CoA) => 2 Water + Nicotinamide adenine dinucleotide + Octadecenoyl-CoA (n-C18:1CoA)  (cytosol)
   Genes: SCD
   Evidence: PMID 14967823
   Note: for homo sapiens, noted to actually be NADH-cyt b5, using NADH at present NJ

20. fatty acyl-CoA desaturase (n-C18:1CoA -> n-C18:2CoA), EC 1.14.99.25
   O2 + proton + Nicotinamide adenine dinucleotide - reduced + Octadecenoyl-CoA (n-C18:1CoA) => 2 Water + Nicotinamide adenine dinucleotide + linoelaidyl coenzyme A  (cytosol)
   Genes: FADS2
   Note: for homo sapiens, noted to actually be NADH-cyt b5, using NADH at present NJ

21. RE3224
   proton + Malonyl-CoA + Octadecenoyl-CoA (n-C18:1CoA) => carbon dioxide + Coenzyme A + 3-oxo-11-cis-eicosenoyl-CoA  (cytosol)
   Genes: (ELOVL4) or (ELOVL6) or (ELOVL5) or (ELOVL2)
   Evidence: PMID 10970790

22. RE3227
   proton + Nicotinamide adenine dinucleotide phosphate - reduced + 3-oxo-11-cis-eicosenoyl-CoA <=> Nicotinamide adenine dinucleotide phosphate + 3(S)-hydroxy-11-cis-eicosenoyl-CoA  (cytosol)
   Evidence: PMID 10970790

23. RE3228
   3(S)-hydroxy-11-cis-eicosenoyl-CoA <=> Water + trans,cis-2,11-eicosadienoyl-CoA  (cytosol)
   Evidence: PMID 10970790

24. RE3229
   proton + Nicotinamide adenine dinucleotide phosphate - reduced + trans,cis-2,11-eicosadienoyl-CoA <=> Nicotinamide adenine dinucleotide phosphate + 11-cis-eicosenoyl-CoA  (cytosol)
   Evidence: PMID 10970790

25. RE3225
   proton + Malonyl-CoA + 11-cis-eicosenoyl-CoA => carbon dioxide + Coenzyme A + 3-oxo-13cis-docosenoyl-CoA  (cytosol)
   Genes: (ELOVL4) or (ELOVL6) or (ELOVL5) or (ELOVL2)
   Evidence: PMID 10970790

26. RE3230
   proton + Nicotinamide adenine dinucleotide phosphate - reduced + 3-oxo-13cis-docosenoyl-CoA <=> Nicotinamide adenine dinucleotide phosphate + 3(S)-hydroxy-13cis-docosenoyl-CoA  (cytosol)
   Evidence: PMID 10970790

27. RE3231
   3(S)-hydroxy-13cis-docosenoyl-CoA <=> Water + trans,cis-2,13-docosadienoyl-CoA  (cytosol)
   Evidence: PMID 10970790

28. RE3232
   proton + Nicotinamide adenine dinucleotide phosphate - reduced + trans,cis-2,13-docosadienoyl-CoA <=> Nicotinamide adenine dinucleotide phosphate + cis-13-docosenoyl-CoA  (cytosol)
   Evidence: PMID 10970790

29. RE3226
   proton + Malonyl-CoA + cis-13-docosenoyl-CoA => carbon dioxide + Coenzyme A + 3-oxo-cis-15-tetracosaenoyl-CoA  (cytosol)
   Genes: (ELOVL4) or (ELOVL6) or (ELOVL5) or (ELOVL2)
   Evidence: PMID 10970790

30. RE3234
   proton + Nicotinamide adenine dinucleotide phosphate - reduced + 3-oxo-cis-15-tetracosaenoyl-CoA <=> Nicotinamide adenine dinucleotide phosphate + 3(S)-hydroxy-cis-15-tetracosaenoyl-CoA  (cytosol)
   Evidence: PMID 10970790

31. RE3235
   3(S)-hydroxy-cis-15-tetracosaenoyl-CoA <=> Water + trans,cis-2,15-tetracosadienoyl-CoA  (cytosol)
   Evidence: PMID 10970790

32. RE3236
   proton + Nicotinamide adenine dinucleotide phosphate - reduced + trans,cis-2,15-tetracosadienoyl-CoA <=> Nicotinamide adenine dinucleotide phosphate + cis-15-tetracosenoyl-CoA  (cytosol)
   Evidence: PMID 10970790

33. RE3237
   Water + cis-15-tetracosenoyl-CoA <=> proton + Coenzyme A + 15-tetracosenoate  (cytosol)

34. RE3239
   Water + cis-13-docosenoyl-CoA <=> proton + Coenzyme A + 13-docosenoate  (cytosol)

35. RE3238
   Water + 11-cis-eicosenoyl-CoA <=> proton + Coenzyme A + 11-cis-eicosenoate  (cytosol)

36. RE3244
   proton + Nicotinamide adenine dinucleotide phosphate - reduced + trans,cis-2,9-octadecadienoyl-CoA <=> Nicotinamide adenine dinucleotide phosphate + Octadecenoyl-CoA (n-C18:1CoA)  (cytosol)
   Evidence: PMID 10970790
   Note: IT - fixed proton

37. RE3245
   Water + Octadecenoyl-CoA (n-C18:1CoA) <=> proton + Coenzyme A + octadecenoate (n-C18:1)  (cytosol)
   Note: IT - fixed proton

38. stearoyl-CoA desaturase (n-C18:0CoA -> n-C18:1CoA), EC 1.14.19.1
   O2 + proton + Nicotinamide adenine dinucleotide - reduced + Stearoyl-CoA (n-C18:0CoA) => 2 Water + Nicotinamide adenine dinucleotide + vaccenyl coenzyme A  (cytosol)
   Genes: SCD
   Evidence: PMID 14967823
   Note: for homo sapiens, noted to actually be NADH-cyt b5, using NADH at present NJ

39. fatty acyl-CoA desaturase (n-C18:1CoA -> n-C18:2CoA), EC 1.14.19.1
   O2 + proton + Nicotinamide adenine dinucleotide - reduced + vaccenyl coenzyme A => 2 Water + Nicotinamide adenine dinucleotide + linoelaidyl coenzyme A  (cytosol)
   Genes: FADS2
   Note: for homo sapiens, noted to actually be NADH-cyt b5, using NADH at present NJ

40. stearoyl-CoA desaturase (n-C18:0CoA -> n-C18:1CoA), EC 1.14.19.1
   O2 + proton + Nicotinamide adenine dinucleotide - reduced + Stearoyl-CoA (n-C18:0CoA) => 2 Water + Nicotinamide adenine dinucleotide + trans-Octadec-2-enoyl-CoA  (cytosol)
   Genes: SCD
   Evidence: PMID 14967823
   Note: for homo sapiens, noted to actually be NADH-cyt b5, using NADH at present NJ

41. fatty acyl-CoA desaturase (n-C18:1CoA -> n-C18:2CoA), EC 1.14.99.25
   O2 + proton + Nicotinamide adenine dinucleotide - reduced + trans-Octadec-2-enoyl-CoA => 2 Water + Nicotinamide adenine dinucleotide + linoelaidyl coenzyme A  (cytosol)
   Genes: FADS2
   Note: for homo sapiens, noted to actually be NADH-cyt b5, using NADH at present NJ

42. RE0583
   proton + Nicotinamide adenine dinucleotide phosphate - reduced + trans-Octadec-2-enoyl-CoA <=> Nicotinamide adenine dinucleotide phosphate + Stearoyl-CoA (n-C18:0CoA)  (cytosol)
   Evidence: PMID 10479480

43. RE0344, EC 3.1.2.2
   Water + Stearoyl-CoA (n-C18:0CoA) <=> proton + Coenzyme A + octadecanoate (n-C18:0)  (cytosol)
   Genes: (ACOT6) or (ACOT1) or (BAAT)
   Evidence: PMID 10092594, 10578051, 16103133, 16940157, 9153233

44. RE0565, EC 2.3.1.199
   proton + Malonyl-CoA + Stearoyl-CoA (n-C18:0CoA) => carbon dioxide + Coenzyme A + 3-oxoeicosanoyl-CoA  (cytosol)
   Genes: (ELOVL4) or (ELOVL6) or (ELOVL5) or (ELOVL2)
   Evidence: PMID 10479480

45. RE0566
   proton + Nicotinamide adenine dinucleotide phosphate - reduced + 3-oxoeicosanoyl-CoA <=> Nicotinamide adenine dinucleotide phosphate + 3-hydroxyeicosanoyl-CoA  (cytosol)
   Evidence: PMID 10479480

46. RE0567
   3-hydroxyeicosanoyl-CoA <=> Water + trans-eicos-2-enoyl-CoA  (cytosol)
   Evidence: PMID 10479480

47. RE0568
   proton + Nicotinamide adenine dinucleotide phosphate - reduced + trans-eicos-2-enoyl-CoA <=> Nicotinamide adenine dinucleotide phosphate + arachidyl coenzyme A  (cytosol)
   Genes: RPL14
   Evidence: PMID 10479480

48. RE0569
   proton + Malonyl-CoA + arachidyl coenzyme A => carbon dioxide + Coenzyme A + 3-oxodocosanoyl-CoA  (cytosol)
   Genes: (ELOVL4) or (ELOVL6) or (ELOVL5) or (ELOVL2)
   Evidence: PMID 10479480

49. RE0570, EC 1.1.1.330
   proton + Nicotinamide adenine dinucleotide phosphate - reduced + 3-oxodocosanoyl-CoA <=> Nicotinamide adenine dinucleotide phosphate + 3-hydroxydocosanoyl-CoA  (cytosol)
   Evidence: PMID 10479480

50. RE0571, EC 4.2.1.134
   3-hydroxydocosanoyl-CoA <=> Water + trans-docos-2-enoyl-CoA  (cytosol)
   Evidence: PMID 10479480

51. RE0577, EC 3.1.2.2
   Water + arachidyl coenzyme A <=> proton + Coenzyme A + arachidate  (cytosol)
   Genes: (ACOT6) or (ACOT1) or (BAAT)
   Evidence: PMID 10092594, 10578051, 16103133, 16940157, 9153233

52. b-ketoacyl synthetase (palmitate, n-C16:0), EC 2.3.1.85
   20 proton + 14 Nicotinamide adenine dinucleotide phosphate - reduced + Acetyl-CoA + 7 Malonyl-CoA => 6 Water + 14 Nicotinamide adenine dinucleotide phosphate + 7 carbon dioxide + 8 Coenzyme A + Hexadecanoate (n-C16:0)  (cytosol)
   Genes: (FASN) or (FASN and ELOVL6) and (ELOVL5) and (ELOVL2)
   Evidence: PMID 11756679, 15507492, 2669958

53. Acyl-[acyl-carrier-protein]:malonyl-[acyl-carrier-protein] C-acyltransferase (decarboxylating) Fatty acid biosynthesis EC:2.3.1.85
   proton + Acetyl-ACP + Malonyl-[acyl-carrier protein] => carbon dioxide + acyl carrier protein + Acetoacetyl-ACP  (cytosol)
   Genes: FASN
   Evidence: PMID 11750882, 4452359, 6137188, 7567999, 7834997, 8962082 Closed in the default model.

54. (3R)-3-Hydroxybutanoyl-[acyl-carrier-protein] hydro-lyase Fatty acid biosynthesis EC:2.3.1.85
   (R)-3-Hydroxybutanoyl-ACP => Water + But-2-enoyl-ACP  (cytosol)
   Genes: FASN
   Evidence: PMID 6137188, 8962082 Closed in the default model.

55. Butyryl-[acyl-carrier protein]:malonyl-CoA C-acyltransferase(decarboxylating, oxoacyl- and enoyl-reducing and thioester-hydrolysing) Fatty acid biosynthesis EC:2.1.3.85
   Nicotinamide adenine dinucleotide phosphate + Butyryl-ACP => proton + Nicotinamide adenine dinucleotide phosphate - reduced + But-2-enoyl-ACP  (cytosol)
   Genes: FASN Closed in the default model.

56. (3R)-3-Hydroxybutanoyl-[acyl-carrier protein]:NADP+ oxidoreductase Fatty acid biosynthesis EC:2.3.1.85
   Nicotinamide adenine dinucleotide phosphate + (R)-3-Hydroxybutanoyl-ACP => proton + Nicotinamide adenine dinucleotide phosphate - reduced + Acetoacetyl-ACP  (cytosol)
   Genes: FASN
   Evidence: PMID 11750882, 4452359, 6137188, 7567999, 7834997, 8962082 Closed in the default model.

57. (3R)-3-Hydroxydecanoyl-[acyl-carrier-protein]:NADP+ oxidoreductase Fatty acid biosynthesis EC:2.3.1.85
   Nicotinamide adenine dinucleotide phosphate + (R)-3-Hydroxydecanoyl-ACP => proton + Nicotinamide adenine dinucleotide phosphate - reduced + 3-Oxodecanoyl-ACP  (cytosol)
   Genes: FASN
   Evidence: PMID 11750882, 4452359, 6137188, 7567999, 7834997, 8962082 Closed in the default model.

58. (3R)-3-Hydroxybutanoyl-[acyl-carrier-protein] hydro-lyase Fatty acid biosynthesis EC:2.3.1.85
   (R)-3-Hydroxydecanoyl-ACP => Water + (2E)-Decenoyl-ACP  (cytosol)
   Genes: FASN
   Evidence: PMID 7567999 Closed in the default model.

59. (3R)-3-Hydroxyoctanoyl-[acyl-carrier-protein]:NADP+ oxidoreductase Fatty acid biosynthesis EC:2.3.1.85
   Nicotinamide adenine dinucleotide phosphate + (R)-3-Hydroxyoctanoyl-ACP => proton + Nicotinamide adenine dinucleotide phosphate - reduced + 3-Oxooctanoyl-ACP  (cytosol)
   Genes: FASN
   Evidence: PMID 11750882, 4452359, 6137188, 7567999, 7834997, 8962082 Closed in the default model.

60. (3R)-3-Hydroxybutanoyl-[acyl-carrier-protein] hydro-lyase; (3R)-3-Hydroxyoctanoyl-[acyl-carrier-protein] hydro-lyase Fatty acid biosynthesis EC:2.3.1.85
   (R)-3-Hydroxyoctanoyl-ACP => Water + (2E)-Octenoyl-ACP  (cytosol)
   Genes: FASN
   Evidence: PMID 7567999 Closed in the default model.

61. (3R)-3-Hydroxypalmitoyl-[acyl-carrier-protein]:NADP+ oxidoreductase Fatty acid biosynthesis EC:2.3.1.85
   Nicotinamide adenine dinucleotide phosphate + (R)-3-Hydroxypalmitoyl-ACP => proton + Nicotinamide adenine dinucleotide phosphate - reduced + 3-Oxohexadecanoyl-ACP  (cytosol)
   Genes: FASN
   Evidence: PMID 11750882, 4452359, 6137188, 7567999, 7834997, 8962082 Closed in the default model.

62. (3R)-3-Hydroxypalmitoyl-[acyl-carrier-protein] hydro-lyase Fatty acid biosynthesis EC:2.3.1.85
   (R)-3-Hydroxypalmitoyl-ACP => Water + (2E)-Hexadecenoyl-ACP  (cytosol)
   Genes: FASN
   Evidence: PMID 7567999 Closed in the default model.

63. (3R)-3-Hydroxytetradecanoyl-[acyl-carrier-protein]:NADP+ oxidoreductase Fatty acid biosynthesis EC:2.3.1.85
   Nicotinamide adenine dinucleotide phosphate + 10fthf5glu => Nicotinamide adenine dinucleotide phosphate - reduced + 3-Oxotetradecanoyl-ACP  (cytosol)
   Genes: FASN
   Evidence: PMID 11750882, 4452359, 6137188, 7567999, 7834997, 8962082 Closed in the default model.

64. (3R)-3-Hydroxypalmitoyl-[acyl-carrier-protein] hydro-lyase Fatty acid biosynthesis EC:2.3.1.85
   10fthf5glu => Water + (2E)-Tetradecenoyl-ACP  (cytosol)
   Genes: FASN
   Evidence: PMID 7567999 Closed in the default model.

65. Dodecanoyl-[acyl-carrier protein]: malonyl-CoA C-acyltransferase(decarboxylating, oxoacyl- and enoyl-reducing and thioester-hydrolysing) Fatty acid biosynthesis EC:2.3.1.85
   Nicotinamide adenine dinucleotide phosphate + Dodecanoyl-ACP (n-C12:0ACP) => proton + Nicotinamide adenine dinucleotide phosphate - reduced + (2E)-Dodecenoyl-ACP  (cytosol)
   Genes: FASN
   Evidence: PMID 7567999 Closed in the default model.

66. dodecanoyl-[acyl-carrier-protein]:malonyl-[acyl-carrier-protein] C-acyltransferase (decarboxylating) Fatty acid biosynthesis EC:2.3.1.85
   proton + Dodecanoyl-ACP (n-C12:0ACP) + Malonyl-[acyl-carrier protein] => carbon dioxide + acyl carrier protein + 3-Oxotetradecanoyl-ACP  (cytosol)
   Genes: FASN
   Evidence: PMID 11750882, 4452359, 6137188, 7567999, 7834997, 8962082 Closed in the default model.

67. butyryl-[acyl-carrier protein]:malonyl-[acyl-carrier-protein] C-acyltransferase (decarboxylating) Fatty acid biosynthesis EC:2.3.1.85
   proton + Malonyl-[acyl-carrier protein] + Butyryl-ACP => carbon dioxide + acyl carrier protein + 3-Oxohexanoyl-ACP  (cytosol)
   Genes: FASN
   Evidence: PMID 11750882, 4452359, 6137188, 7567999, 7834997, 8962082 Closed in the default model.

68. (3R)-3-Hydroxyhexanoyl-[acyl-carrier-protein]:NADP+ oxidoreductase Fatty acid biosynthesis EC:2.3.1.85
   Nicotinamide adenine dinucleotide phosphate + D-3-Hydroxyhexanoyl-ACP => proton + Nicotinamide adenine dinucleotide phosphate - reduced + 3-Oxohexanoyl-ACP  (cytosol)
   Genes: FASN
   Evidence: PMID 11750882, 4452359, 6137188, 7567999, 7834997, 8962082 Closed in the default model.

69. (3R)-3-Hydroxybutanoyl-[acyl-carrier-protein] hydro-lyase Fatty acid biosynthesis EC:2.3.1.85
   D-3-Hydroxyhexanoyl-ACP => Water + (2E)-Hexenoyl-ACP  (cytosol)
   Genes: FASN
   Evidence: PMID 7567999 Closed in the default model.

70. Hexanoyl-[acyl-carrier protein]:oxoacyl- and enoyl-reducing and thioester-hydrolysing) Fatty acid biosynthesis EC:2.3.1.85
   Nicotinamide adenine dinucleotide phosphate + Hexanoyl-ACP => proton + Nicotinamide adenine dinucleotide phosphate - reduced + (2E)-Hexenoyl-ACP  (cytosol)
   Genes: FASN
   Evidence: PMID 7567999 Closed in the default model.

71. hexanoyl-[acyl-carrier protein]:malonyl-[acyl-carrier-protein] C-acyltransferase (decarboxylating) Fatty acid biosynthesis EC:2.3.1.85
   proton + Malonyl-[acyl-carrier protein] + Hexanoyl-ACP => carbon dioxide + acyl carrier protein + 3-Oxooctanoyl-ACP  (cytosol)
   Genes: FASN
   Evidence: PMID 11750882, 4452359, 6137188, 7567999, 7834997, 8962082 Closed in the default model.

72. Octanoyl-[acyl-carrier protein]:malonyl-CoA C-acyltransferase(decarboxylating, oxoacyl- and enoyl-reducing and thioester-hydrolysing) Fatty acid biosynthesis EC:2.3.1.85
   Nicotinamide adenine dinucleotide phosphate + Octanoyl-ACP => proton + Nicotinamide adenine dinucleotide phosphate - reduced + (2E)-Octenoyl-ACP  (cytosol)
   Genes: FASN
   Evidence: PMID 7567999 Closed in the default model.

73. Octanoyl-[acyl-carrier protein]:malonyl-[acyl-carrier-protein] C-acyltransferase (decarboxylating) Fatty acid biosynthesis EC:2.3.1.85
   proton + Malonyl-[acyl-carrier protein] + Octanoyl-ACP => carbon dioxide + acyl carrier protein + 3-Oxodecanoyl-ACP  (cytosol)
   Genes: FASN
   Evidence: PMID 11750882, 4452359, 6137188, 7567999, 7834997, 8962082 Closed in the default model.

74. Decanoyl-[acyl-carrier protein]:malonyl-CoA C-acyltransferase(decarboxylating, oxoacyl- and enoyl-reducing and thioester-hydrolysing) Fatty acid biosynthesis EC:2.3.1.85
   Nicotinamide adenine dinucleotide phosphate + Decanoyl-ACP => proton + Nicotinamide adenine dinucleotide phosphate - reduced + (2E)-Decenoyl-ACP  (cytosol)
   Genes: FASN
   Evidence: PMID 7567999 Closed in the default model.

75. Decanoyl-[acyl-carrier protein]:malonyl-[acyl-carrier-protein] C-acyltransferase (decarboxylating) Fatty acid biosynthesis EC:2.3.1.85
   proton + Malonyl-[acyl-carrier protein] + Decanoyl-ACP => carbon dioxide + acyl carrier protein + 3-Oxododecanoyl-ACP  (cytosol)
   Genes: FASN
   Evidence: PMID 11750882, 4452359, 6137188, 7567999, 7834997, 8962082 Closed in the default model.

76. (3R)-3-Hydroxydodecanoyl-[acyl-carrier-protein]:NADP+ oxidoreductase Fatty acid biosynthesis EC:2.3.1.85
   Nicotinamide adenine dinucleotide phosphate + D-3-Hydroxydodecanoyl-ACP => proton + Nicotinamide adenine dinucleotide phosphate - reduced + 3-Oxododecanoyl-ACP  (cytosol)
   Genes: FASN
   Evidence: PMID 11750882, 4452359, 6137188, 7567999, 7834997, 8962082 Closed in the default model.

77. (3R)-3-Hydroxybutanoyl-[acyl-carrier-protein] hydro-lyase Fatty acid biosynthesis EC:2.3.1.85
   D-3-Hydroxydodecanoyl-ACP => Water + (2E)-Dodecenoyl-ACP  (cytosol)
   Genes: FASN
   Evidence: PMID 7567999 Closed in the default model.

78. Tetradecanoyl-[acyl-carrier protein]:malonyl-CoA C-acyltransferase(decarboxylating, oxoacyl- and enoyl-reducing and thioester-hydrolysing) Fatty acid biosynthesis EC:2.3.1.85
   Nicotinamide adenine dinucleotide phosphate + Myristoyl-ACP (n-C14:0ACP) => proton + Nicotinamide adenine dinucleotide phosphate - reduced + (2E)-Tetradecenoyl-ACP  (cytosol)
   Genes: FASN
   Evidence: PMID 7567999 Closed in the default model.

79. Tetradecanoyl-[acyl-carrier protein]:malonyl-[acyl-carrier-protein] C-acyltransferase (decarboxylating) Fatty acid biosynthesis EC:2.3.1.85
   proton + Myristoyl-ACP (n-C14:0ACP) + Malonyl-[acyl-carrier protein] => carbon dioxide + acyl carrier protein + 3-Oxohexadecanoyl-ACP  (cytosol)
   Genes: FASN
   Evidence: PMID 11750882, 4452359, 6137188, 7567999, 7834997, 8962082 Closed in the default model.

80. Hexadecanoyl-[acyl-carrier protein:malonyl-CoA C-acyltransferase(decarboxylating, oxoacyl- and enoyl-reducing and thioester-hydrolysing) Fatty acid biosynthesis EC:2.3.1.85
   Nicotinamide adenine dinucleotide phosphate + Palmitoyl-ACP (n-C16:0ACP) => proton + Nicotinamide adenine dinucleotide phosphate - reduced + (2E)-Hexadecenoyl-ACP  (cytosol)
   Genes: FASN
   Evidence: PMID 7567999 Closed in the default model.

81. 3-oxoacyl-ACP synthase, mitochondrial  Polyunsaturated fatty acid biosynthesis EC:2.3.1.85
   proton + Palmitoyl-ACP (n-C16:0ACP) + Malonyl-[acyl-carrier protein] => carbon dioxide + acyl carrier protein + 3-Oxostearoyl-ACP  (cytosol)
   Genes: OXSM
   Evidence: PMID 11750882, 4452359, 6137188, 7567999, 7834997, 8962082 Closed in the default model.

82. fatty acid synthase  Polyunsaturated fatty acid biosynthesis EC:2.3.1.85
   proton + Nicotinamide adenine dinucleotide phosphate - reduced + 3-Oxostearoyl-ACP => Nicotinamide adenine dinucleotide phosphate + 3-Hydroxystearoyl-ACP  (cytosol)
   Genes: FASN
   Evidence: PMID 11750882, 4452359, 6137188, 7567999, 7834997, 8962082 Closed in the default model.

83. fatty acid synthase  Polyunsaturated fatty acid biosynthesis EC:2.3.1.85
   3-Hydroxystearoyl-ACP => Water + (2E)-Octadecenoyl-ACP  (cytosol)
   Genes: FASN
   Evidence: PMID 7567999 Closed in the default model.

84. fatty acid synthase  Polyunsaturated fatty acid biosynthesis EC:2.3.1.85
   proton + Nicotinamide adenine dinucleotide phosphate - reduced + (2E)-Octadecenoyl-ACP => Nicotinamide adenine dinucleotide phosphate + Stearoyl-ACP  (cytosol)
   Genes: FASN
   Evidence: PMID 7567999 Closed in the default model.

85. oleoyl-ACP hydrolase  EC:2.3.1.85
   Water + Stearoyl-ACP => acyl carrier protein + stearidonic acid C18:4, n-3  (cytosol)
   Genes: OLAH
   Evidence: PMID 7567999 Closed in the default model.

86. RE0344, EC 3.1.2.2
   Water + Stearoyl-CoA (n-C18:0CoA) <=> proton + Coenzyme A + octadecanoate (n-C18:0)  (mitochondrion)
   Genes: (ACOT2) or (ACOT7)
   Evidence: PMID 10092594, 10578051, 16103133, 16940157, 9153233

87. RE0344, EC 3.1.2.2
   Water + Stearoyl-CoA (n-C18:0CoA) <=> proton + Coenzyme A + octadecanoate (n-C18:0)  (peroxisome)
   Genes: (ACOT8) or (ACOT4) or (BAAT)
   Evidence: PMID 10092594, 10578051, 16103133, 16940157, 9153233
   Note: IT - fixed proton

88. RE0569
   proton + Malonyl-CoA + arachidyl coenzyme A => carbon dioxide + Coenzyme A + 3-oxodocosanoyl-CoA  (extracellular space)
   Genes: LOXL2
   Evidence: PMID 10479480

89. RE0572, EC 1.3.1.93
   proton + Nicotinamide adenine dinucleotide phosphate - reduced + trans-docos-2-enoyl-CoA <=> Nicotinamide adenine dinucleotide phosphate + docosanoyl-CoA  (nucleus)
   Genes: CINP
   Evidence: PMID 10479480

90. RE0573, EC 2.3.1.199
   proton + docosanoyl-CoA + Malonyl-CoA => Coenzyme A + carbon dioxide + 3-oxotetracosanoyl-CoA  (nucleus)
   Genes: HIRIP3
   Evidence: PMID 10479480

91. RE0574, EC 1.1.1.330
   proton + Nicotinamide adenine dinucleotide phosphate - reduced + 3-oxotetracosanoyl-CoA <=> Nicotinamide adenine dinucleotide phosphate + 3-hydroxytetracosanoyl-CoA  (cytosol)
   Evidence: PMID 10479480

92. RE0575
   3-hydroxytetracosanoyl-CoA <=> Water + trans-tetracos-2-enoyl-CoA  (cytosol)
   Evidence: PMID 10479480

93. RE0576
   proton + Nicotinamide adenine dinucleotide phosphate - reduced + trans-tetracos-2-enoyl-CoA <=> Nicotinamide adenine dinucleotide phosphate + tetracosanoyl-CoA  (cytosol)
   Evidence: PMID 10479480

94. RE0579, EC 3.1.2.2
   Water + tetracosanoyl-CoA <=> proton + Coenzyme A + lignocerate  (cytosol)
   Genes: (ACOT6) or (ACOT1) or (BAAT)
   Evidence: PMID 10092594, 10578051, 16103133, 16940157, 9153233

95. RE0577, EC 3.1.2.2
   Water + arachidyl coenzyme A <=> proton + Coenzyme A + arachidate  (mitochondrion)
   Genes: (ACOT2) or (ACOT7)
   Evidence: PMID 10092594, 10578051, 16103133, 16940157, 9153233

96. RE0577, EC 3.1.2.2
   Water + arachidyl coenzyme A <=> proton + Coenzyme A + arachidate  (peroxisome)
   Genes: (ACOT8) or (ACOT4) or (BAAT)
   Evidence: PMID 10092594, 10578051, 16103133, 16940157, 9153233
   Note: IT - fixed proton

97. RE0578, EC 3.1.2.2
   Water + docosanoyl-CoA <=> proton + Coenzyme A + behenate  (cytosol)
   Genes: (ACOT6) or (ACOT1) or (BAAT)
   Evidence: PMID 10092594, 10578051, 16103133, 16940157, 9153233

98. RE0578, EC 3.1.2.2
   Water + docosanoyl-CoA <=> proton + Coenzyme A + behenate  (mitochondrion)
   Genes: (ACOT2) or (ACOT7)
   Evidence: PMID 10092594, 10578051, 16103133, 16940157, 9153233

99. RE0578, EC 3.1.2.2
   Water + docosanoyl-CoA <=> proton + Coenzyme A + behenate  (peroxisome)
   Genes: (ACOT8) or (ACOT4) or (BAAT)
   Evidence: PMID 10092594, 10578051, 16103133, 16940157, 9153233
   Note: IT - fixed proton

100. RE0579, EC 3.1.2.2
   Water + tetracosanoyl-CoA <=> proton + Coenzyme A + lignocerate  (mitochondrion)
   Genes: (ACOT2) or (ACOT7)
   Evidence: PMID 10092594, 10578051, 16103133, 16940157, 9153233

101. RE0579, EC 3.1.2.2
   tetracosanoyl-CoA (n-C24:0CoA) + Water <=> proton + Coenzyme A + lignocerate  (peroxisome)
   Genes: (ACOT8) or (ACOT4) or (BAAT)
   Evidence: PMID 10092594, 10578051, 16103133, 16940157, 9153233
   Note: IT - fixed proton

102. RE0580, EC 2.3.1.199
   proton + Palmitoyl-CoA (n-C16:0CoA) + Malonyl-CoA => Coenzyme A + carbon dioxide + 3-Oxooctadecanoyl-CoA  (lysosome)
   Genes: CTSA
   Evidence: PMID 10479480

103. RE0580, EC 2.3.1.199
   proton + Palmitoyl-CoA (n-C16:0CoA) + Malonyl-CoA => carbon dioxide + Coenzyme A + 3-Oxooctadecanoyl-CoA  (endoplasmic reticulum)
   Genes: (ELOVL1) or (ELOVL6) or (ELOVL5) or (ELOVL2)
   Evidence: PMID 10479480
   Note: IT - corrected h[r]

104. RE0581, EC 1.1.1.211, 1.1.1.330
   proton + Nicotinamide adenine dinucleotide phosphate - reduced + 3-Oxooctadecanoyl-CoA <=> Nicotinamide adenine dinucleotide phosphate + 3-hydroxyoctadecanoyl-CoA  (endoplasmic reticulum)
   Genes: ELOVL1
   Evidence: PMID 10479480

105. RE0581, EC 1.1.1.211, 1.1.1.330
   proton + Nicotinamide adenine dinucleotide phosphate - reduced + 3-Oxooctadecanoyl-CoA <=> Nicotinamide adenine dinucleotide phosphate + 3-hydroxyoctadecanoyl-CoA  (cytosol)
   Evidence: PMID 10479480

106. RE0582, EC 4.2.1.134
   3-hydroxyoctadecanoyl-CoA <=> Water + trans-Octadec-2-enoyl-CoA  (nucleus)
   Genes: HIRIP3
   Evidence: PMID 10479480

107. RE0583, EC 1.3.1, 1.3.1.38, 1.3.1.93
   proton + Nicotinamide adenine dinucleotide phosphate - reduced + trans-Octadec-2-enoyl-CoA <=> Nicotinamide adenine dinucleotide phosphate + Stearoyl-CoA (n-C18:0CoA)  (nucleus)
   Genes: ANAPC11
   Evidence: PMID 10479480

108. RE3241
   proton + Malonyl-CoA + palmitoleyl-CoA(4-) => carbon dioxide + Coenzyme A + 3-oxo-cis-9-octadecenoyl-CoA  (cytosol)
   Genes: (ELOVL4) or (ELOVL6) or (ELOVL5) or (ELOVL2)
   Evidence: PMID 10970790

109. RE3242
   proton + Nicotinamide adenine dinucleotide phosphate - reduced + 3-oxo-cis-9-octadecenoyl-CoA <=> Nicotinamide adenine dinucleotide phosphate + 3(S)-hydroxy-cis-9-octadecenoyl-CoA  (cytosol)
   Evidence: PMID 10970790

110. RE3243
   3(S)-hydroxy-cis-9-octadecenoyl-CoA <=> Water + trans,cis-2,9-octadecadienoyl-CoA  (cytosol)
   Evidence: PMID 10970790, 11567032, 2114179

111. RE3241
   proton + Malonyl-CoA + palmitoleyl-CoA(4-) => carbon dioxide + Coenzyme A + 3-oxo-cis-9-octadecenoyl-CoA  (endoplasmic reticulum)
   Genes: (ELOVL1) or (ELOVL6) or (ELOVL5) or (ELOVL2)
   Evidence: PMID 10970790

112. RE3242
   proton + Nicotinamide adenine dinucleotide phosphate - reduced + 3-oxo-cis-9-octadecenoyl-CoA <=> Nicotinamide adenine dinucleotide phosphate + 3(S)-hydroxy-cis-9-octadecenoyl-CoA  (endoplasmic reticulum)
   Genes: ELOVL1
   Evidence: PMID 10970790

113. RE3243
   3(S)-hydroxy-cis-9-octadecenoyl-CoA <=> Water + trans,cis-2,9-octadecadienoyl-CoA  (endoplasmic reticulum)
   Genes: ELOVL1
   Evidence: PMID 10970790, 11567032, 2114179

114. RE3244
   proton + Nicotinamide adenine dinucleotide phosphate - reduced + trans,cis-2,9-octadecadienoyl-CoA <=> Nicotinamide adenine dinucleotide phosphate + Octadecenoyl-CoA (n-C18:1CoA)  (endoplasmic reticulum)
   Genes: ELOVL1
   Evidence: PMID 10970790

115. RE3224
   proton + Malonyl-CoA + Octadecenoyl-CoA (n-C18:1CoA) => carbon dioxide + Coenzyme A + 3-oxo-11-cis-eicosenoyl-CoA  (endoplasmic reticulum)
   Genes: (ELOVL1) or (ELOVL6) or (ELOVL5) or (ELOVL2)
   Evidence: PMID 10970790

116. RE3227
   proton + Nicotinamide adenine dinucleotide phosphate - reduced + 3-oxo-11-cis-eicosenoyl-CoA <=> Nicotinamide adenine dinucleotide phosphate + 3(S)-hydroxy-11-cis-eicosenoyl-CoA  (endoplasmic reticulum)
   Genes: ELOVL1
   Evidence: PMID 10970790

117. RE3228
   3(S)-hydroxy-11-cis-eicosenoyl-CoA <=> Water + trans,cis-2,11-eicosadienoyl-CoA  (endoplasmic reticulum)
   Genes: ELOVL1
   Evidence: PMID 10970790

118. RE3229
   proton + Nicotinamide adenine dinucleotide phosphate - reduced + trans,cis-2,11-eicosadienoyl-CoA <=> Nicotinamide adenine dinucleotide phosphate + 11-cis-eicosenoyl-CoA  (endoplasmic reticulum)
   Genes: ELOVL1
   Evidence: PMID 10970790

119. RE3225
   proton + Malonyl-CoA + 11-cis-eicosenoyl-CoA => carbon dioxide + Coenzyme A + 3-oxo-13cis-docosenoyl-CoA  (endoplasmic reticulum)
   Genes: (ELOVL1) or (ELOVL6) or (ELOVL5) or (ELOVL2)
   Evidence: PMID 10970790

120. RE3230
   proton + Nicotinamide adenine dinucleotide phosphate - reduced + 3-oxo-13cis-docosenoyl-CoA <=> Nicotinamide adenine dinucleotide phosphate + 3(S)-hydroxy-13cis-docosenoyl-CoA  (endoplasmic reticulum)
   Genes: ELOVL1
   Evidence: PMID 10970790

121. RE3231
   3(S)-hydroxy-13cis-docosenoyl-CoA <=> Water + trans,cis-2,13-docosadienoyl-CoA  (endoplasmic reticulum)
   Genes: ELOVL1
   Evidence: PMID 10970790

122. RE3232
   proton + Nicotinamide adenine dinucleotide phosphate - reduced + trans,cis-2,13-docosadienoyl-CoA <=> Nicotinamide adenine dinucleotide phosphate + cis-13-docosenoyl-CoA  (endoplasmic reticulum)
   Genes: ELOVL1
   Evidence: PMID 10970790

123. RE3226
   proton + Malonyl-CoA + cis-13-docosenoyl-CoA => carbon dioxide + Coenzyme A + 3-oxo-cis-15-tetracosaenoyl-CoA  (endoplasmic reticulum)
   Genes: (ELOVL1) or (ELOVL6) or (ELOVL5) or (ELOVL2)
   Evidence: PMID 10970790

124. RE3234
   proton + Nicotinamide adenine dinucleotide phosphate - reduced + 3-oxo-cis-15-tetracosaenoyl-CoA <=> Nicotinamide adenine dinucleotide phosphate + 3(S)-hydroxy-cis-15-tetracosaenoyl-CoA  (endoplasmic reticulum)
   Genes: ELOVL1
   Evidence: PMID 10970790

125. RE3235
   3(S)-hydroxy-cis-15-tetracosaenoyl-CoA <=> Water + trans,cis-2,15-tetracosadienoyl-CoA  (endoplasmic reticulum)
   Genes: ELOVL1
   Evidence: PMID 10970790

126. RE3236
   proton + Nicotinamide adenine dinucleotide phosphate - reduced + trans,cis-2,15-tetracosadienoyl-CoA <=> Nicotinamide adenine dinucleotide phosphate + cis-15-tetracosenoyl-CoA  (endoplasmic reticulum)
   Genes: ELOVL1
   Evidence: PMID 10970790

Subsystem: Fatty acid synthesis